pyriculol biosynthetic gene cluster (FunBGCs FBGC00194)

Organism: Pyricularia oryzae 70-15
Core enzymes: HR-PKS

Genes, in cluster order
- MoC19OXR1 (MGG_10961; XP_003712304.1; 507 aa, -): FAD-linked oxidoreductase MoC19OXR1
- MoC19RED1 (MGG_12983; XP_003712305.1; 284 aa, +): short-chain dehydrogenase/reductase MoC19RED1
- MoC19OXR2 (MGG_16812; XP_003712306.1; 520 aa, -): FAD-linked oxidoreductase MoC19OXR2
- MGG_16813 (XP_003712307.1; 324 aa, -): aldo-keto reductase MGG_16813
- MGG_15114 (XP_003712308.1; 458 aa, -): FAD-dependent monooxygenase MGG_15114
- MoC19RED2 (MGG_12982; XP_003712309.1; 278 aa, +): short-chain dehydrogenase/reductase MoC19RED2
- MGG_12981 (XP_003712310.1; 205 aa, +): cupin domain-containing protein MGG_12981
- MoC19RED3 (MGG_10910; XP_003712311.1; 250 aa, +): short-chain dehydrogenase/reductase MoC19RED3
- MGG_10911 (XP_003712314.1; 198 aa, +): cupin domain-containing protein MGG_10911
- MoPKS19 (MGG_10912; XP_003712315.1; 2571 aa, +): polyketide synthase MoPKS19

References: PMID 27902426, doi:10.1099/mic.0.000396